Pathway figure: Ferroptosis in lung cancer
Paper: The role of ferroptosis in lung cancer. Sikai Wu, et al. Biomark Res. 2021;9:82. PMC8572460, F1
Possible Homo sapiens genes, matched automatically to the figure's text: LCN2, USP35, LTF, TFRC, NCOA4, SLC40A1, TF, IREB2, ACO1, HSPA5, POR, ATF4, NFE2L2, OTUB1, SLC3A2, SLC7A11, GCLC, GSS, CBS, GPX4, GSR, TP53, ATF3, MIR382, MIR1261, BECN1, AIFM2, DHODH, ADA, ACSL4, LPCAT3

Caption: Core mechanism of ferroptosis. Ferroptosis is an iron-dependent form of regulated cell death. Fe2+ can participate in the Fenton reaction and induce lipid peroxidation. LTF and TF-mediated iron uptake and NCOA4-mediated ferritin degradation can promote ferroptosis, while the iron exporter SLC40A1 is a repressor of ferroptosis. GSH-dependent system (SLC7A11-GSH-GPX4 pathway) and GSH-independent system (CoQ, BH4, and ESCT-III pathway) inhibit ferroptotic cell death through suppressing lipid peroxidation or membrane damage. ACSL4, LPCAT3, and ALOX promote lipid peroxidation on the membrane. In addition, POR and NOXs also contribute to lipid peroxidation in a context-dependent manner. The complex regulation of SLC7A11 or GPX4 by multiple mechanism affects ferroptosis sensitivity (see text). Abbreviations: ACO1, aconitase 1; ACSL4, acyl-CoA synthetase long-chain family member 4; ALOXs, lipoxygenases; AIFM2, apoptosis-inducing factor mitochondria-associated 2; ATF3, activating transcription factor 3; ATF4, activating transcription factor 4; BECN1, beclin 1; CBS, cystathionine beta-synthase; CoQ10, coenzyme Q10; CoQ10H2, reduced coenzyme Q10; CREB, CAMP responsive element binding protein; Cys, cysteine; Cys2, cystine; DHODH, dihydroorotate dehydrogenase; ESCRT-III, endosomal sorting complexes required for transport-III; GCLC, glutamate-cysteine ligase catalytic subunit; Glu, glutamate; Gly, glycine; GPX4, glutathione peroxidase 4; GSH, glutathione; GSS, glutathione synthetase; GSR, glutathione reductase; GSSG, oxidized glutathione; HSPA5, heat shock protein family A member 5; HSP90, heat shock protein 90; IREB2, iron-responsive element binding protein 2; LCN2, lipocalin 2; LIP, labile iron pool; LPCAT3, lysophosphatidic transferase 3; LTF, lactotransferrin; LSH, lymphoid-specific helicase; Met, methionine; NFE2L2, nuclear factor erythroid 2-like 2; NCOA4, nuclear receptor coactivator 4; NOXs, NADPH oxidases; OTUB1, OTU deubiquitinase, ubiquitin aldehyde binding 1; POR, cytochrome P450 oxidoreductase; PUFAs, polyunsaturated fatty acid; PUFAs-CoA, polyunsaturated fatty acids-CoA; PUFA-PLs, phospholipids containing polyunsaturated fatty acids; ROS, reactive oxygen species; SLC3A2, solute carrier family 3 member 2; SLC40A1, solute carrier family 40 member 1; SLC7A11, solute carrier family 7 member 11; TF, transferrin; TFRC, transferrin receptor; TP53, tumor protein p53; USP35, ubiquitin specific peptidase 35
